Poly I-C
Sinanodonta woodiana, Comparative Toxicogenomics Database, MeSH D011070

Poly I-C results in increased expression of mRNA:
- SOX2 (PMID 31889462)
